CWC25: pathway-derived functional interactions
Reactome functional interaction network. Organism: Homo sapiens.

CWC25 acts on [catalysis, shared input] CACTIN, DDX41, DHX8, FAM32A, FAM50A, PRKRIP1, PRPF18, SDE2, SLU7, STEEP1.
CWC25 is acted on by [catalysis, same complex, shared input] ACIN1, ALYREF, AQR, BCAS2, BUD31, CCDC12, CDC40, CDC5L, CHERP, CRNKL1, CTNNBL1, CWC15, CWC22, CWC27, DDX39B, DDX42, DDX46, DDX5, DHX15, DHX16, EFTUD2, EIF4A3, FUS, GPKOW, GTF2F1, GTF2F2, HNRNPA1, HNRNPA2B1, HNRNPA3, HNRNPC, HNRNPD, HNRNPF, HNRNPH1, HNRNPH2, HNRNPK, HNRNPL, HNRNPM, HNRNPR, HNRNPU, HSPA8, ISY1, MTREX, NCBP1, NCBP2, PCBP1, PCBP2, PHF5A, PLRG1, PNN, POLR2A, POLR2B, POLR2C, POLR2D, POLR2E, POLR2F, POLR2G, POLR2H, POLR2I, POLR2J, POLR2K, POLR2L, PPIE, PPIL1, PPIL2, PPIL3, PQBP1, PRCC, PRPF19, PRPF8, PTBP1, PUF60, RBM10, RBM17, RBM22, RBMX, RNPS1, SAP18, SF3A1, SF3A2, SF3A3, SF3B1, SF3B2, SF3B3, SF3B4, SF3B5, SF3B6, SMNDC1, SNRNP200, SNRNP40, SNRPA1, SNRPB, SNRPB2, SNRPD1, SNRPD2, SNRPD3, SNRPE, SNRPF, SNRPG, SNRPN, SNW1, SRRM1, SRRM2, SRRT, SRSF1, SRSF10, SRSF11, SRSF12, SRSF2, SRSF3, SRSF4, SRSF5, SRSF6, SRSF7, SRSF8, SRSF9, TRA2B, U2SURP, WBP11, XAB2, YBX1, ZNF830.
CWC25 is acted on by [catalysis, shared input] BUD13, MFAP1, RBMX2, RNF113A, SNIP1.
CWC25 is functionally linked, without direction, to [same complex, shared input] CASC3, DHX35, DHX38, GPATCH1, MAGOH, MAGOHB, NSRP1, PPIG, PPIL4, PPWD1, RBM8A, SYF2, UPF3B, WDR70, YJU2.
CWC25 is functionally linked, without direction, to [same complex] CCAR1, CD2BP2, CLP1, CPSF1, CPSF2, CPSF3, CPSF4, CPSF6, CPSF7, CSTF1, CSTF2, CSTF2T, CSTF3, DDX23, DHX9, DNAJC8, ELAVL1, ELAVL2, FIP1L1, HNRNPA0, HNRNPUL1, NUDT21, PABPN1, PAPOLA, PCF11, PRPF6, RBM5, SUGP1, SYMPK, TXNL4A, U2AF1, U2AF1L4, U2AF2, WDR33.